Increased intracelluar Iron accumulation leads to Neuronal dysfunction
Key event relationship 2940, AOP-Wiki
Upstream event: Increased intracelluar Iron accumulation
Downstream event: Neuronal dysfunction

Part of:
- Increased LCN2/iron complex leading to neurological disorders (AOP 498)